Summary scheme of the cholesterol-mediated hepatocyte and stellate cell crosstalk pathway in NASH
Liver cholesterol matters. Bishuang Cai, et al. Aging (Albany NY). 2020 Oct 31;12(20):19828-19829. PMC7655184, F1

Summary scheme of the cholesterol-mediated hepatocyte and stellate cell crosstalk pathway in NASH. (A) In NASH, elevated cholesterol upregulates TAZ in hepatocytes, and TAZ activates hepatic stellate cells by inducing Ihh. (B) In hepatocyte, ASTER-B/C-mediated plasma membrane cholesterol internalization activates PKA and calcium signaling through soluble adenylyl cyclase (sAC). The resulting increase in RhoA activity inhibits LATS1/2 and promotes TAZ nucleus translocation. As a transcription factor, high level of TAZ enhances Ihh mRNA expression.

Automatic matches of the figure's words to Homo sapiens gene names (unchecked): IHH, CAT, LATS1
